ACHE
Organism: Homo sapiens

Complexes listed under this subunit:
1. ACHE x8, COLQ x2 [PDB; PDB:1vzj]
2. HT_DM_Cluster513: ALPL, ALPP, ALPI, ALPG, ACHE [Compleat; PMID 22036573]
3. ACHE x2 [PDB; PDB:7d9q, PDB:6wuz, PDB:5hfa, PDB:5hf9, PDB:6cqt, PDB:6o52, PDB:9omt, PDB:7d9o]